Pathway: AMP biosynthesis via de novo pathway
Organism: Staphylococcus aureus (strain Mu50 / ATCC 700699)

Class: Purine metabolism

Sub-pathway: AMP from IMP
Step 1 of 2: Adenylosuccinate synthetase, gene purA (SAV0017), UniProt P65884, EC 6.3.4.4
  IMP + L-aspartate + GTP = N(6)-(1,2-dicarboxyethyl)-AMP + GDP + phosphate + 2 H(+) [RHEA:15753]
  Cofactors: Mg(2+)
  Location: Cytoplasm
  Function: Plays an important role in the de novo pathway of purine nucleotide biosynthesis. Catalyzes the first committed step in the biosynthesis of AMP from IMP.
  Evidence for the pathway: by sequence model
Step 2 of 2: Adenylosuccinate lyase, gene purB (SAV1908), UniProt Q99SX9, EC 4.3.2.2
  N(6)-(1,2-dicarboxyethyl)-AMP => fumarate + AMP [RHEA:16853]
  (2S)-2-[5-amino-1-(5-phospho-beta-D-ribosyl)imidazole-4-carboxamido]succinate => 5-amino-1-(5-phospho-beta-D-ribosyl)imidazole-4-carboxamide + fumarate [RHEA:23920]
